Possible Homo sapiens genes, matched automatically to the figure's text: LIFR, IL6ST, LIF, CTF1, AKT1, EGFR, CDK1, RGCC

Caption: (A) Leukemia inhibitory factor signaling pathway. The gene group (GO:0048861) was taken from Gene Ontology annotations analysis and related miRs from our screening. (B) Positive Regulation of Cyclin-dependent Protein Serine/threonine Kinase Activity Involved in G1/S Transition of Mitotic Cell Cycle. The gene group (GO:0031659) was taken from Gene Ontology annotations analysis. Up- and down regulated miRs were added to the network based on our screening. The charts are based on the STRING interaction database using all genes in these GO biological processes.
Paper: Network analysis of microRNAs, genes and their regulation in diffuse and follicular B-cell lymphomas. Oshrat Hershkovitz-Rokah, et al. Oncotarget. 2018 Jan 30;9(8):7928-7941. PMC5814270, Figure 5
Pathway figure: Network analysis of microRNAs, genes and their regulation in diffuse and follicular B-cell lymphomas
